Glycolysis in Parastagonospora nodorum (strain SN15 / ATCC MYA-4574 / FGSC 10173) (Glume blotch fungus) (Phaeosphaeria nodorum)

Class: Carbohydrate degradation

Sub-pathway: pyruvate from D-glyceraldehyde 3-phosphate
Step 1 of 5: Glyceraldehyde-3-phosphate dehydrogenase, gene GPD1, UniProt Q9P8C0, EC 1.2.1.12
  D-glyceraldehyde 3-phosphate + phosphate + NAD(+) = (2R)-3-phospho-glyceroyl phosphate + NADH + H(+) [RHEA:10300]
  Location: Cytoplasm
